Chorismate biosynthesis in Hydrogenovibrio crunogenus (strain DSM 25203 / XCL-2) (Thiomicrospira crunogena)

Class: Metabolic intermediate biosynthesis

Sub-pathway: chorismate from D-erythrose 4-phosphate and phosphoenolpyruvate
Step 2 of 7: 3-dehydroquinate synthase, gene aroB (Tcr_2136), UniProt Q31DP9, EC 4.2.3.4
  7-phospho-2-dehydro-3-deoxy-D-arabino-heptonate = 3-dehydroquinate + phosphate [RHEA:21968]
  Cofactors: Co(2+), Zn(2+), NAD(+)
  Location: Cytoplasm
  Function: Catalyzes the conversion of 3-deoxy-D-arabino-heptulosonate 7-phosphate (DAHP) to dehydroquinate (DHQ).
  Evidence for the pathway: by sequence model
Step 3 of 7: 3-dehydroquinate dehydratase, gene aroQ (Tcr_0445), UniProt Q31II2, EC 4.2.1.10
  3-dehydroquinate = 3-dehydroshikimate + H2O [RHEA:21096]
  Function: Catalyzes a trans-dehydration via an enolate intermediate.
  Evidence for the pathway: by sequence model
Step 4 of 7: Shikimate dehydrogenase (NADP(+)), gene aroE (Tcr_0153), UniProt Q31JC4, EC 1.1.1.25
  shikimate + NADP(+) = 3-dehydroshikimate + NADPH + H(+) [RHEA:17737]
  Function: Involved in the biosynthesis of the chorismate, which leads to the biosynthesis of aromatic amino acids. Catalyzes the reversible NADPH linked reduction of 3-dehydroshikimate (DHSA) to yield shikimate (SA).
  Evidence for the pathway: by sequence model
Step 5 of 7: Shikimate kinase, gene aroK (Tcr_2137), UniProt Q31DP8, EC 2.7.1.71
  shikimate + ATP = 3-phosphoshikimate + ADP + H(+) [RHEA:13121]
  Cofactors: Mg(2+)
  Location: Cytoplasm
  Function: Catalyzes the specific phosphorylation of the 3-hydroxyl group of shikimic acid using ATP as a cosubstrate.
  Evidence for the pathway: by sequence model
Step 6 of 7: 3-phosphoshikimate 1-carboxyvinyltransferase, gene aroA (Tcr_1196), UniProt Q31GD2, EC 2.5.1.19
  3-phosphoshikimate + phosphoenolpyruvate => 5-O-(1-carboxyvinyl)-3-phosphoshikimate + phosphate [RHEA:21256]
  Location: Cytoplasm
  Evidence for the pathway: by sequence model
Step 7 of 7: Chorismate synthase, gene aroC (Tcr_1538), UniProt Q31FE3, EC 4.2.3.5
  5-O-(1-carboxyvinyl)-3-phosphoshikimate = chorismate + phosphate [RHEA:21020]
  Cofactors: FMNH2
  Evidence for the pathway: by sequence model
